Curated chemical-gene interactions, Comparative Toxicogenomics Database
Organism: Brachionus plicatilis

Effects on cell and tissue processes:
- Acetylcysteine inhibits the reaction [[bisphenol A results in increased detection of oxidative stress] which results in increased abundance of the compound], in Intracellular Space (PMID 38880034)
- [bisphenol A results in increased detection of oxidative stress] which results in increased abundance of the compound, in Intracellular Space (PMID 38880034)

Compound: Reactive Oxygen Species (MeSH D017382)
